TIM23 mitochondrial inner membrane pre-sequence translocase complex, TIM17A variant
Organism: Homo sapiens
Complex Portal accession: CPX-6129
Also called: TIMM23 complex; TIM23 complex; Mitochondrial inner membrane translocase complex; Inner mitochondrial membrane presequence translocase; Import inner membrane translocase; TIM23-PAM complex

Major pre-protein translocase in the inner membrane of mitochondria, mediates the translocation of N-terminal, positively charged pre-sequence-containing proteins. TIM50 interacts with incoming pre-sequence-carrying pre-proteins as they reach the trans site of the TOM40 complex (CPX-6121). The pre-sequence translocase-associated motor (PAM) drives the completion of preprotein translocation into the matrix. Proteins in which the charged sequence is followed by a hydrophobic sorting signal are laterally transferred and inserted into the inner membrane.

Properties: Pre-proteins are directed by the intermembrane space-exposed domains of TIMM50 and TIMM23 to the protein-conducting channel of the TIM23 complex. Translocation is energetically driven by the electrical membrane potential across the inner membrane where they interact with the ATP-bound state of HSPA9. Upon ATP hydrolysis, HSPA9 tightly binds the incoming chain and is released from the TIM23 complex. Repeated HSPA9-binding cycles drive complete translocation of the precursor protein. HSPA9 is finally released upon exchange of the bound ADP for ATP, a reaction stimulated by GRPEL1/2. Membrane-bound TIMM14-TIMM16 regulates the ATPase activity of HSPA9.

Gene Ontology: mitochondrial inner membrane (GO:0005743); TIM23 mitochondrial import inner membrane translocase complex (GO:0005744); intracellular protein transport (GO:0006886); protein transmembrane transporter activity (GO:0008320); ATPase activity (GO:0016887); ATP binding (GO:0005524); mitochondrion targeting sequence binding (GO:0030943)

Components:
TIMM23 (Mitochondrial import inner membrane translocase subunit Tim23, UniProt O14925)
TIMM44 (Mitochondrial import inner membrane translocase subunit TIM44, UniProt O43615)
HSPA9 (Stress-70 protein, mitochondrial, UniProt P38646)
ROMO1 (Reactive oxygen species modulator 1, UniProt P60602)
TIMM50 (Mitochondrial import inner membrane translocase subunit TIM50, UniProt Q3ZCQ8)
GRPEL2 (GrpE protein homolog 2, mitochondrial, UniProt Q8TAA5)
DNAJC19 (Mitochondrial import inner membrane translocase subunit TIM14, UniProt Q96DA6)
TIMM17A (Mitochondrial import inner membrane translocase subunit Tim17-A, UniProt Q99595)
TIMM21 (Mitochondrial import inner membrane translocase subunit Tim21, UniProt Q9BVV7)
GRPEL1 (GrpE protein homolog 1, mitochondrial, UniProt Q9HAV7)
PAM16 (Mitochondrial import inner membrane translocase subunit TIM16, UniProt Q9Y3D7)
DNAJC15 (DnaJ homolog subfamily C member 15, UniProt Q9Y5T4)

hu.MAP: huMAP3_01299.1, huMAP3_08434.1, huMAP3_04802.1
Evidence: biological system reconstruction evidence based on inference from background scientific knowledge used in manual assertion (ECO:0005547)
References: PMID 32074073, PMID 10339406